A pathway in Homo sapiens.

How the pathway is wired:
- beta-Carotene -> [Vitamin A and carotenoid metabolism (Homo sapiens)]
- beta-Carotene => all-trans-retinal (catalysed by BCDO1 (BCO1))
- all-trans-retinal => all-trans-retinoate (catalysed by (Retinal dehydrogenase 1 (ALDH1A1), Aldehyde oxidase (AOX1)))
- all-trans-retinal => all-trans-retinol
- all-trans-retinoate => 9-cis-retinoate
- all-trans-retinoate -> 4-hydroxy RA (catalysed by (CP1A1 (CYP1A1), CP2W1 (CYP2W1), CP26A, CP2A6 (CYP2A6), CP3A7 (CYP3A7)))
- all-trans-retinoate -> 18-hydroxy RA (catalysed by (CP1A1 (CYP1A1), CP26A, CP2A6 (CYP2A6), CP3A7 (CYP3A7)))
- 4-hydroxy RA -> 4-oxo RA (catalysed by (CP1A1 (CYP1A1), CP26A, CP2A6 (CYP2A6), CP3A7 (CYP3A7)))
- all-trans-retinol => 9-cis-retinol
- all-trans-retinol => all-trans-retinal (catalysed by (ADH1A, SDR16C5, RDH13, DHRS9))
- all-trans-retinol -> [Vitamins A and D - action mechanisms (Homo Sapiens)]
- all-trans-retinol => all-trans-retinyl esters (catalysed by (LRAT, AWAT2))
- 9-cis-retinol => 9-cis-retinal
- 9-cis-retinal => 9-cis-retinol (catalysed by (RDH12, DHRS4))
- 9-cis-retinal => 9-cis-retinoate (catalysed by (Aldehyde oxidase (AOX1), Retinal dehydrogenase 1 (ALDH1A1)))
- all-trans-retinyl esters => all-trans-retinol (catalysed by PNPL4 (PNPLA4))
- all-trans-retinyl esters => 11-cis-retinol (catalysed by RPE65)
- 11-cis-retinol => 11-cis retinal (catalysed by RDH13)
- 11-cis-retinol => 11-cis-retinyl palmitate (catalysed by 11-cis-retinyl-palmitate hydrolase)
- 11-cis-retinol -> 11-cis-retinyl tetradecanoate (catalysed by AWAT2)
- 11-cis retinal => Iodopsin
- Iodopsin => all-trans-retinal
- 11-cis-retinyl palmitate => 11-cis-retinol

Members (18): ALDH1A1, LRAT, BCO1, AWAT2, RDH12, PNPLA4, CYP1A1, ADH1A, SDR16C5, CYP2W1, AOX1, DHRS4, CP26A, CYP2A6, RDH13, CYP3A7, DHRS9, RPE65

Compounds: 11-cis-retinyl palmitate, 9-cis-retinol, all-trans-retinal, 11-cis retinal, 4-oxo RA, 9-cis-retinal, all-trans-retinol, all-trans-retinoate, beta-Carotene, 18-hydroxy RA, 4-hydroxy RA, 9-cis-retinoate, 11-cis-retinol, all-trans-retinyl esters, Iodopsin, 11-cis-retinyl tetradecanoate

This is the pathway: Retinol metabolism
Homo sapiens pathway, WikiPathways WP5188
Classified as: signaling pathway; compound eye retinal cell; pathway; retinol metabolic pathway; classic metabolic pathway

This pathway describes the metabolism of retinol. Retinol, more common known as vitamin A, is involved in various physiological processes in the human body.

Vitamin A must acquired from the diet. When taken up, retinol metabolism is important to create all the different retinoid forms, such as retinoic acid and retinyl esters. All these types have their own function. 

There are many carries proteins and enzymes specific to retinoid metabolism involved in the processes.

Linked pathways: Vitamins A and D - action mechanisms (Homo Sapiens); Vitamin A and carotenoid metabolism (Homo sapiens)
Literature for components:
- 11-cis-retinyl palmitate: PMID 3793734, 6743673
- 11-cis-retinyl tetradecanoate: PMID 28096191
References:
- Blaner WS et al. (1987) Hydrolysis of 11-cis- and all-trans-retinyl palmitate by homogenates of human retinal epithelial cells. J Biol Chem. PMID 3793734
- Travis GH et al. Retinol Metabolism Kegg. PMID NA
- Li Y et al. (2014) The multifaceted nature of retinoid transport and metabolism. Hepatobiliary Surg Nutr. PMID 25019074
- Arne JM et al. (2017) Allosteric modulation of the substrate specificity of acyl-CoA wax alcohol acyltransferase 2. J Lipid Res. PMID 28096191
- Blaner WS et al. (1984) Rat liver retinyl palmitate hydrolase activity. Relationship to cholesteryl oleate and triolein hydrolase activities. Biochim Biophys Acta. PMID 6743673